Pharmacological Aspects of Natural Quercetin in Rheumatoid Arthritis
Pharmacological Aspects of Natural Quercetin in Rheumatoid Arthritis. Mengshi Tang, et al. Drug Des Devel Ther. 2022;16:2043-2053. PMC9250769, F1

The anti-articular effect of QUE on RA in pre-clinical studies. (A): Rheumatoid arthritis joint. (B): The immune-regulatory effect of QUE on RA: QUE regulated Th17/Treg cell balance, decreased Th17 cells-related cytokines (IL-17A, IL-21 and IL-23), increased Treg cells-related cytokines (IL-10 and TGF-β), and reduced the autoantibodies levels. (C): The anti-inflammatory and bone protective mechanisms of QUE on RA: Anti-inflammatory effect: QUE decreased pro-inflammatory cytokines (TNF-α, IL-1β, IL-6, IL-8, PGE2, COX-2, iNOS, and prepro-ET-1) by regulating MAPKs (ERK, p38, JNK), NF-κB and Nrf2/HO-1 signaling pathway as well as lncRNA XIST/miR-485/PSMB8 axis; QUE decreased gp91phox expression, increased GSH levels through regulating Nrf2/HO-1 signaling pathway, indicating the participation of HO-1 in the anti-inflammatory effect of QUE; QUE inhibited FLS proliferation via inhibiting the activation of intracellular MAPKs (ERK, p38, JNK) and NF-κB signaling pathways; QUE inhibited the migration and invasion of FLS, which might be related to the up-regulatory effect on miR-146a and the down-regulatory effect on the downstream target GATA6; Besides, QUE upregulated lncRNA MALAT1, inducing the inhibitory effect on the activation of PI3K/AKT signaling pathway, leading to caspase-3, caspase-9, and Bax elevated, Bcl-2 diminished, the Bcl-2/Bax ratio decreased, ultimately to promote RAFLS apoptosis; QUE could also enhance p53 phosphorylation at ser15, leading to caspase-3 and caspase-9 activated, Bcl-2 expression diminished, Bax expression elevated, the Bcl-2/Bax ratio decreased, caused a loss in mitochondrial membrane potential, and enhanced the subsequent release of cytochrome c from mitochondria in FLS, ultimately to promote RAFLS apoptosis. Bone-protective effect: QUE suppressed RANKL expression of FLS by regulating mTOR, ERK, IκB-α and AMPK signaling pathway. QUE inhibited MMP-1 and MMP-3 expression of FLS via suppressing the activation of MAPKs (ERK, p38, JNK) and NF-κB signaling pathway.

Candidate Homo sapiens genes, from OCR of the figure and alias matching: BAS, KIN, MATK
